MNXR131367: inositol-trisphosphate 3-kinase

Reaction: 1D-myo-inositol 2,4,5-triphosphate + ATP = Inositol 2,4,5,6-tetrakisphosphate + ADP
Not balanced or not checked.
Compounds:
- 1D-myo-inositol 2,4,5-triphosphate (MNXM163348; chebi:177296), C6H9O15P3, charge -6, SMILES O=P([O-])([O-])O[C@H]1[C@@H](O)[C@H](O)[C@@H](OP(=O)([O-])[O-])[C@H](OP(=O)([O-])[O-])[C@H]1O
- ATP (MNXM3; chebi:30616), C10H12N5O13P3, charge -4, SMILES NC1=NC=NC2=C1N=CN2[C@@H]1O[C@H](COP(=O)([O-])OP(=O)([O-])OP(=O)([O-])[O-])[C@@H](O)[C@H]1O
- Inositol 2,4,5,6-tetrakisphosphate (MNXM164846; sabiorkM:23069)
- ADP (MNXM40333; chebi:456216), C10H12N5O10P2, charge -3, SMILES NC1=NC=NC2=C1N=CN2[C@@H]1O[C@H](COP(=O)([O-])OP(=O)([O-])[O-])[C@@H](O)[C@H]1O
EC numbers: 2.7.1.127 (inositol-trisphosphate 3-kinase)

The same reaction in each source database:
- SABIO-RK 12484: ATP + Inositol 2,4,5-trisphosphate = ADP + Inositol 2,4,5,6-tetrakisphosphate
